Intestinal epithelial cell line Caco-2
Organism: Homo sapiens
Source: UniProt tissue, tissue

Members (2):
- SLC7A5, SLC7A8